Possible Homo sapiens genes, matched automatically to the figure's text: RSAD2, GBF1

Caption: (Left) panel: in the absence of viperin, TBEV replicates efficiently inside membrane vesicular structures in the ER. Assembled virions are secreted through the secretory pathway in a COPII and COPI dependent manner. (Right) panel: in the presence of viperin, TBEV replication is strongly reduced by viperin. Viperin targets the NS3 protein for proteasomal degradation which inhibits the synthesis of + strand RNA. Furthermore, NS3 interacts with E, NS2A, and NS2B and these proteins are degraded by viperin in a NS3-dependent manner. Viperin also interferes with particle assembly by inducing secretion of C particles in a COPII-dependent manner, independent of COPI. Viperin mediates this effect by interacting and sequestering GBF1. Red arrow = secretory pathway, blue arrow = “?” vesicular transport via unknown pathway.
Paper: Tick-Borne Flaviviruses and the Type I Interferon Response. Richard Lindqvist, et al. Viruses. 2018 Jul;10(7):340. PMC6071234, F3
Pathway figure: (Left) panel: in the absence of viperin, TBEV replicates efficiently inside membrane vesicular structures in the ER
